PI3K events in ERBB2 signaling

Organism: Homo sapiens
Source: Reactome R-HSA-1963642

ERBB2:ERBB3 and ERBB2:ERBB4cyt1 heterodimers activate PI3K signaling by direct binding of PI3K regulatory subunit p85 (Yang et al. 2007, Cohen et al. 1996, Kaushansky et al. 2008) to phosphorylated tyrosine residues in the C-tail of ERBB3 (Y1054, Y1197, Y1222, Y1224, Y1276 and Y1289) and ERBB4 CYT1 isoforms (Y1056 in JM-A CYT1 isoform and Y1046 in JM-B CYT1 isoform). Regulatory subunit p85 subsequently recruits catalytic subunit p110 of PI3K, resulting in the formation of active PI3K, conversion of PIP2 to PIP3, and PIP3-mediated activation of AKT signaling (Junttila et al. 2009, Kainulainen et al. 2000). Heterodimers of ERBB2 and EGFR recruit PI3K indirectly, through GRB2:GAB1 complex (Jackson et al. 2004), which again leads to PIP3-mediated activation of AKT signaling.

Part of: Signaling by ERBB2

Steps in order:

(1) Binding of GRB2:GAB1 to p-ERBB2:p-EGFR
Reaction: GRB2:GAB1 [cytosol] + Phosphorylated ERBB2:EGFR heterodimers [plasma membrane] → EGF:p-EGFR:p-ERBB2:GRB2:GAB1 [plasma membrane]
GAB1 in complex with GRB2 is recruited to activated ERBB2:EGFR heterodimer through phosphorylated tyrosine residues that serve as docking sites for GRB2 (Jackson et al. 2004).
Where:
  GRB2:GAB1 = complex of GAB1, GRB2-1
  Phosphorylated ERBB2:EGFR heterodimers = any of EGF:p-6Y-EGFR:p-6Y,Y1112-ERBB2, EGF:p-6Y-EGFR:p-7Y,Y1112-ERBB2
  EGF:p-6Y-EGFR:p-6Y,Y1112-ERBB2 = complex of EGF:p-6Y-EGFR, p-6Y,Y1112-ERBB2
  EGF:p-6Y-EGFR = complex of p-6Y-EGFR, EGF
  p-6Y-EGFR: with O4'-phospho-L-tyrosine at 1016, O4'-phospho-L-tyrosine at 1069, O4'-phospho-L-tyrosine at 1092, O4'-phospho-L-tyrosine at 1110, O4'-phospho-L-tyrosine at 1172, O4'-phospho-L-tyrosine at 1197
  p-6Y,Y1112-ERBB2: with O4'-phospho-L-tyrosine at 1023, O4'-phospho-L-tyrosine at 1112, O4'-phospho-L-tyrosine at 1139, O4'-phospho-L-tyrosine at 1196, O4'-phospho-L-tyrosine at 1221, O4'-phospho-L-tyrosine at 1222, O4'-phospho-L-tyrosine at 1248
  EGF:p-6Y-EGFR:p-7Y,Y1112-ERBB2 = complex of EGF:p-6Y-EGFR, p-7Y,Y1112-ERBB2
  p-7Y,Y1112-ERBB2: with O4'-phospho-L-tyrosine at 1023, O4'-phospho-L-tyrosine at 1112, O4'-phospho-L-tyrosine at 1139, O4'-phospho-L-tyrosine at 1196, O4'-phospho-L-tyrosine at 1221, O4'-phospho-L-tyrosine at 1222, O4'-phospho-L-tyrosine at 1248, O4'-phospho-L-tyrosine at 877
  EGF:p-EGFR:p-ERBB2:GRB2:GAB1 = complex of GRB2:GAB1, Phosphorylated ERBB2:EGFR heterodimers
References, PMID: 15059917
Follows, from another pathway: Trans-autophosphorylation of p-Y877-ERBB2 heterodimers (in Signaling by ERBB2); Trans-autophosphorylation of ERBB2 heterodimers (in Signaling by ERBB2)
Leads to: step 2

(2) Binding of PI3K to GRB2:GAB1 in complex with phosphorylated heterodimer of ERBB2 and EGFR
Reaction: EGF:p-EGFR:p-ERBB2:GRB2:GAB1 [plasma membrane] + PIK3CA:PIK3R1 [cytosol] → PI3K:GRB2:GAB1:P-ERBB2:P-EGFR [plasma membrane]
Regulatory subunit p85 of PI3K (PIK3R1) binds GAB1 in complex with GRB2 and phosphorylated ERBB2:EGFR heterodimer. Catalytic subunit p110 of PI3K (PIK3CA) is constitutively associated with the PIK3R1. Binding of PIK3R1 to GRB2:GAB1 in complex with phosphorylated heterodimer of ERBB2 and EGFR triggers a conformational change in the PI3K complex, resulting in PI3K activation (Jackson et al. 2004).
Where:
  PIK3CA:PIK3R1 = complex of PIK3CA, PIK3R1
  PI3K:GRB2:GAB1:P-ERBB2:P-EGFR = complex of PI3Kp85:GRB2:GAB1:P-ERBB2:P-EGFR, PIK3CA
  PI3Kp85:GRB2:GAB1:P-ERBB2:P-EGFR = complex of EGF:p-EGFR:p-ERBB2:GRB2:GAB1, PIK3R1
References, PMID: 15059917
Leads to: step 3
Leads on, in another pathway, to: PI3K phosphorylates PIP2 to PIP3 (in PI3K/AKT Signaling)

(3) PIP2 to PIP3 conversion by PI3K bound to GRB2:GAB1 in complex with phosphorylated heterodimer of ERBB2 and EGFR
Reaction: PIP2 [plasma membrane] + ATP [cytosol] → PIP3 [plasma membrane] + ADP [cytosol]
Catalysed by: PI3K:GRB2:GAB1:P-ERBB2:P-EGFR [plasma membrane], 1-phosphatidylinositol-4,5-bisphosphate 3-kinase activity (EC 2.7.1.153)
Active PI3K in complex with p-EGFR:p-ERBB2:GRB2:GAB1 phosphorylates PIP2 into PIP3, leading to activation of AKT signaling (Jackson et al. 2004).
Where:
  PIP2 = 1-phosphatidyl-1D-myo-inositol 4,5-bisphosphate(5-)
  PIP3 = 1-phosphatidyl-1D-myo-inositol 3,4,5-trisphosphate(7-)
References, PMID: 15059917

(4) Binding of PI3K to ERBB2:p-ERBB3 heterodimer
Reaction: Phosphorylated ERBB2:ERBB3 heterodimers [plasma membrane] + PIK3CA:PIK3R1 [cytosol] → NRG1/2:p-ERBB3:p-ERBB2:PI3K [plasma membrane]
Membrane associated p85 subunit of PI3K (PIK3R1) binds to phosphorylated tyrosine residues of ERBB3 (Y1054, Y1197, Y1222, Y1224, Y1276 and Y1289) in complex with ERBB2. PIK3R1 is constitutively associated with the catalytic PI3K subunit p110 (PIK3CA). Binding of PIK3R1 to ERBB2:p-ERBB3 triggers a conformational change that activates PI3K (Yang et al. 2007, Junttila et al. 2009).
Where:
  Phosphorylated ERBB2:ERBB3 heterodimers = any of NRG1/2:p-10Y-ERBB3:p-Y-ERBB2, NRG1/2:p-10Y-ERBB3:p-Y,877-ERBB2
  NRG1/2:p-10Y-ERBB3:p-Y-ERBB2 = complex of p-Y-ERBB2, NRG1/2:p-10Y-ERBB3
  p-Y-ERBB2: with O4'-phospho-L-tyrosine
  NRG1/2:p-10Y-ERBB3 = complex of NRG1/2, p-ERBB3
  NRG1/2 = any of NRG2, NRG1
  NRG1 = any of NRG1, NRG1-10
  p-ERBB3: with O4'-phospho-L-tyrosine at 1328, O4'-phospho-L-tyrosine at 1054, O4'-phospho-L-tyrosine at 1197, O4'-phospho-L-tyrosine at 1199, O4'-phospho-L-tyrosine at 1222, O4'-phospho-L-tyrosine at 1224, O4'-phospho-L-tyrosine at 1260, O4'-phospho-L-tyrosine at 1262, O4'-phospho-L-tyrosine at 1276, O4'-phospho-L-tyrosine at 1289
  NRG1/2:p-10Y-ERBB3:p-Y,877-ERBB2 = complex of NRG1/2:p-10Y-ERBB3, p-Y,Y877-ERBB2
  p-Y,Y877-ERBB2: with O4'-phospho-L-tyrosine, O4'-phospho-L-tyrosine at 877
  NRG1/2:p-ERBB3:p-ERBB2:PI3K = complex of NRG1/2:p-ERBB3:p-ERBB2:PIK3R1, PIK3CA
  NRG1/2:p-ERBB3:p-ERBB2:PIK3R1 = complex of Phosphorylated ERBB2:ERBB3 heterodimers, PIK3R1
References, PMID: 17652160, 19411071
Follows, from another pathway: Trans-autophosphorylation of p-Y877-ERBB2 heterodimers (in Signaling by ERBB2); Trans-autophosphorylation of ERBB2 heterodimers (in Signaling by ERBB2)
Leads to: step 5
Leads on, in another pathway, to: PI3K phosphorylates PIP2 to PIP3 (in PI3K/AKT Signaling)

(5) PIP2 to PIP3 conversion by PI3K bound to phosphorylated heterodimer of ERBB2 and ERBB3
Reaction: PIP2 [plasma membrane] + ATP [cytosol] → PIP3 [plasma membrane] + ADP [cytosol]
Catalysed by: NRG1/2:p-ERBB3:p-ERBB2:PI3K [plasma membrane], 1-phosphatidylinositol-4,5-bisphosphate 3-kinase activity (EC 2.7.1.153)
Activated PI3K complex directly bound to phosphorylated heterodimer of ERBB2 and ERBB3 phosphorylates PIP2 and converts it into PIP3, leading to activation of AKT signaling (Junttila et al. 2009).
References, PMID: 19411071

(6) Binding of PI3K to p-ERBB2:p-ERBB4 CYT-1 heterodimers
Reaction: Phosphorylated ERBB2:ERBB4cyt1 heterodimers [plasma membrane] + PIK3CA:PIK3R1 [cytosol] → NRGs/EGFLs:p-ERBB4cyt1:p-ERBB2:PI3K [plasma membrane]
p85 subunit of PI3K (PIK3R1) directly binds to any of the two phosphorylated ERBB4 CYT1 isoforms in complex with ERBB2 through interaction with a phosphorylated tyrosine residue in the C-tail of ERBB4 CYT1 (Y1056 in ERBB4 JM-A CYT1; Y1046 in ERBB4 JM-B CYT1). Catalytic subunit p110 of PI3K (PIK3CA) is constitutively associated with PIK3R1, and binding of PIK3R1 to the phosphorylated ERBB2:ERBB4cyt1 heterodimer results in a conformational change that activates the PI3K.
Where:
  Phosphorylated ERBB2:ERBB4cyt1 heterodimers = any of NRGs/EGFLs:p-ERBB4cyt1:p-6Y-ERBB2, NRGs/EGFLs:p-ERBB4cyt1:p-7Y-ERBB2
  NRGs/EGFLs:p-ERBB4cyt1:p-6Y-ERBB2 = complex of NRGs/EGF-like ligands:p-ERBB4cyt1, p-6Y-ERBB2
  NRGs/EGF-like ligands:p-ERBB4cyt1 = complex of p-ERBB4cyt1, NRGs/EGF-like ligands
  p-ERBB4cyt1 = any of p-ERBB4 JM-A CYT-1, p-ERBB4 JM-B CYT-1
  p-ERBB4 JM-A CYT-1: with O4'-phospho-L-tyrosine at 1056, O4'-phospho-L-tyrosine at 1188, O4'-phospho-L-tyrosine at 1242
  p-ERBB4 JM-B CYT-1: with O4'-phospho-L-tyrosine at 1046, O4'-phospho-L-tyrosine at 1178, O4'-phospho-L-tyrosine at 1232
  NRGs/EGF-like ligands = any of EGF-like growth factors, NRG1/2/3/4
  EGF-like growth factors = any of BTC(32-111), EREG(63-108), HBEGF(63-148)
  NRG1/2/3/4 = any of NRG1, NRG4, NRG2, NRG3
  p-6Y-ERBB2: with O4'-phospho-L-tyrosine at 1023, O4'-phospho-L-tyrosine at 1139, O4'-phospho-L-tyrosine at 1196, O4'-phospho-L-tyrosine at 1221, O4'-phospho-L-tyrosine at 1222, O4'-phospho-L-tyrosine at 1248
  NRGs/EGFLs:p-ERBB4cyt1:p-7Y-ERBB2 = complex of NRGs/EGF-like ligands:p-ERBB4cyt1, p-7Y-ERBB2
  p-7Y-ERBB2: with O4'-phospho-L-tyrosine at 1023, O4'-phospho-L-tyrosine at 1139, O4'-phospho-L-tyrosine at 1196, O4'-phospho-L-tyrosine at 1221, O4'-phospho-L-tyrosine at 1222, O4'-phospho-L-tyrosine at 1248, O4'-phospho-L-tyrosine at 877
  NRGs/EGFLs:p-ERBB4cyt1:p-ERBB2:PI3K = complex of Phosphorylated ERBB2:ERBB4cyt1 heterodimers, PIK3CA:PIK3R1
References, PMID: 10722704, 8617750, 18721752
Follows, from another pathway: Trans-autophosphorylation of p-Y877-ERBB2 heterodimers (in Signaling by ERBB2); Trans-autophosphorylation of ERBB2 heterodimers (in Signaling by ERBB2)
Leads to: step 7
Leads on, in another pathway, to: PI3K phosphorylates PIP2 to PIP3 (in PI3K/AKT Signaling)

(7) PIP2 to PIP3 conversion by PI3K bound to phosphorylated heterodimer of ERBB2 and ERBB4 CYT1
Reaction: PIP2 [plasma membrane] + ATP [cytosol] → PIP3 [plasma membrane] + ADP [cytosol]
Catalysed by: NRGs/EGFLs:p-ERBB4cyt1:p-ERBB2:PI3K [plasma membrane], 1-phosphatidylinositol-4,5-bisphosphate 3-kinase activity (EC 2.7.1.153)
Active PI3K in complex with phosphorylated ERBB2:ERBB4cyt1 heterodimer phosphorylates PIP2 into PIP3, leading to activation of AKT signaling.
References, PMID: 10722704

Genes (16): BTC, EGF, EGFR, ERBB2, ERBB3, ERBB4, EREG, GAB1, GRB2, HBEGF, NRG1, NRG2, NRG3, NRG4, PIK3CA, PIK3R1